Reaction catalysed:
- 17beta-estradiol + AH2 + O2 = 6beta-hydroxyestradiol-17beta + A + H2O
Rhea reactions: 17beta-estradiol + AH2 + O2 = 6beta-hydroxyestradiol-17beta + A + H2O (RHEA:19137)

This is EC 1.14.99.11, estradiol 6beta-monooxygenase.
Other names: estradiol 6beta-hydroxylase
Class: Oxidoreductases (EC 1.-.-.-) > Acting on paired donors, with incorporation or reduction of molecular oxygen. The oxygen incorporated need not be derived from O2 (EC 1.14.-.-) > Miscellaneous (EC 1.14.99.-)
Comments:
- Formerly EC 1.14.1.10.
